Pathway figure: Involvement of differentially expressed genes in Xanthin cycle pathway
Paper: Identification of nuclear genes controlling chlorophyll synthesis in barley by RNA-seq. Nickolay A. Shmakov, et al. BMC Plant Biol. 2016;16(Suppl 3):119-138. PMC5123340, F13

Caption: Involvement of differentially expressed genes in Xanthin cycle pathway. The diagram of pathway was taken from BarleyCyc online database. Genes with differential expression are shown in red on the respective stages of their protein products involvement
